Lgals1 (MGI:MGI:96777)
GO-CAM causal activity model. Organism: Mus musculus.

Annotated activities:
- Lgals1 has carbohydrate binding [direct assay: PMID 21753146]
- Lgals1 acts causally upstream of or within myoblast differentiation [direct assay: PMID 11839787]
- Lgals1 acts causally upstream of or within plasma cell differentiation (occurs in spleen; results in acquisition of features of B cell) [direct assay: PMID 21753146]
- Lgals1 acts causally upstream of or within T cell costimulation [direct assay: PMID 22357632]
- Lgals1 has protein binding; input Ssc5d [physical interaction: PMID 21217009]
Other statements:
- Lgals1 (located in extracellular region) [direct assay: PMID 11839787]